Kinetic measurements of one enzymatic reaction
Ovis aries: L-iditol 2-dehydrogenase (EC 1.1.1.14).
  - forward direction; rate law Substrate inhibition; pH 8, 30 °C; Ki(6-Fluoro-D-sorbitol) 0.065 M, Km(6-Fluoro-D-sorbitol) 0.00074 ± 2e-05 M, kcat 9.317 ± 0.06667 s^-1, kcat/Km(6-Fluoro-D-sorbitol) 1.258e+04 ± 66.67 M^-1 s^-1, concentration(6-Fluoro-D-sorbitol) 0 to 0.0148 M, concentration(NAD+) 0.002 M

Reaction: NAD+ + 6-Fluoro-D-sorbitol <-> NADH + H+ + 6-Fluoro-D-fructose (SABIO-RK)